Sphingolipid metabolism in Bos taurus (Bovine)

Class: Lipid metabolism

Member: Acid ceramidase, gene ASAH1, UniProt Q17QB3, EC 3.5.1.23, 3.5.1.-
  an N-acylsphing-4-enine + H2O = sphing-4-enine + a fatty acid [RHEA:20856]
  N-dodecanoylsphing-4-enine + H2O <=> dodecanoate + sphing-4-enine [RHEA:41291]
  sphing-4-enine + tetradecanoate => N-tetradecanoylsphing-4-enine + H2O [RHEA:41287]
  N-hexadecanoylsphing-4-enine + H2O <=> sphing-4-enine + hexadecanoate [RHEA:38891]
  N-octadecanoylsphing-4-enine + H2O <=> sphing-4-enine + octadecanoate [RHEA:41279]
  (4R)-hydroxysphinganine + dodecanoate => N-dodecanoyl-(4R)-hydroxysphinganine + H2O [RHEA:41303]
  dodecanoate + sphinganine => N-(dodecanoyl)-sphinganine + H2O [RHEA:45448]
  N-(acetyl)-sphing-4-enine + H2O => sphing-4-enine + acetate [RHEA:58484]
  N-(hexanoyl)sphing-4-enine + H2O => hexanoate + sphing-4-enine [RHEA:41295]
  N-octanoylsphing-4-enine + H2O => octanoate + sphing-4-enine [RHEA:45092]
  N-(9Z-octadecenoyl)-sphing-4-enine + H2O => sphing-4-enine + (9Z)-octadecenoate [RHEA:41299]
  N-dodecanoylethanolamine + H2O => dodecanoate + ethanolamine [RHEA:45456]
  Location: Lysosome. Secreted
  Evidence for the pathway: by similarity
Member: Ceramide synthase 2, gene CERS2, UniProt Q3ZBF8, EC 2.3.1.24, 2.3.1.297
  a very long-chain fatty acyl-CoA + a sphingoid base = an N-(very-long-chain fatty acyl)-sphingoid base + CoA + H(+) [RHEA:61480]
  docosanoyl-CoA + sphinganine => N-docosanoylsphinganine + CoA + H(+) [RHEA:36535]
  tetracosanoyl-CoA + sphinganine => N-tetracosanoylsphinganine + CoA + H(+) [RHEA:33591]
  hexacosanoyl-CoA + sphinganine => N-hexacosanoylsphinganine + CoA + H(+) [RHEA:33351]
  (15Z)-tetracosenoyl-CoA + sphinganine => N-(15Z-tetracosenoyl)-sphinganine + CoA + H(+) [RHEA:36667]
  2-hydroxytetracosanoyl-CoA + sphinganine => N-(2-hydroxytetracosanoyl)-sphinganine + CoA + H(+) [RHEA:36627]
  2-hydroxydocosanoyl-CoA + sphinganine => N-(2-hydroxydocosanoyl)-sphinganine + CoA + H(+) [RHEA:36619]
  2-hydroxytetracosenoyl-CoA + sphinganine => N-(2-hydroxytetracosenoyl)-sphinganine + CoA + H(+) [RHEA:36767]
  tetracosenoyl-CoA + sphinganine => an N-tetracosenoylsphinganine + CoA + H(+) [RHEA:36715]
  hexacosenoyl-CoA + sphinganine => N-hexacosenoylsphinganine + CoA + H(+) [RHEA:36719]
  tetracosanoyl-CoA + sphing-4-enine => N-tetracosanoyl-sphing-4-enine + CoA + H(+) [RHEA:37115]
  tetracosenoyl-CoA + sphing-4-enine => N-(tetracosenoyl)-sphing-4-enine + CoA + H(+) [RHEA:37123]
  heptadecasphing-4-enine + tetracosanoyl-CoA => N-tetracosanoyl-heptadecasphing-4-enine + CoA + H(+) [RHEA:36739]
  sphing-4-enine + a fatty acyl-CoA => an N-acylsphing-4-enine + CoA + H(+) [RHEA:23768]
  sphing-4-enine + hexadecanoyl-CoA => N-hexadecanoylsphing-4-enine + CoA + H(+) [RHEA:36687]
  sphing-4-enine + octadecanoyl-CoA => N-octadecanoylsphing-4-enine + CoA + H(+) [RHEA:36691]
  eicosanoyl-CoA + sphing-4-enine => N-eicosanoyl-sphing-4-enine + CoA + H(+) [RHEA:45284]
  sphinganine + hexadecanoyl-CoA => N-hexadecanoylsphinganine + CoA + H(+) [RHEA:36539]
  sphinganine + octadecanoyl-CoA => N-(octadecanoyl)-sphinganine + CoA + H(+) [RHEA:36547]
  sphinganine + (9Z)-octadecenoyl-CoA => N-(9Z-octadecenoyl)-sphinganine + CoA + H(+) [RHEA:36575]
  eicosanoyl-CoA + sphinganine => N-eicosanoylsphinganine + CoA + H(+) [RHEA:36555]
  Regulation: Ceramide synthase activity is inhibited by sphingosine-1-phosphate.
  Location: Endoplasmic reticulum membrane; Multi-pass membrane protein
  Evidence for the pathway: by similarity
Member: Ceramide synthase 4, gene CERS4, UniProt Q5E9R6, EC 2.3.1.-, 2.3.1.24
  sphinganine + octadecanoyl-CoA => N-(octadecanoyl)-sphinganine + CoA + H(+) [RHEA:36547]
  eicosanoyl-CoA + sphinganine => N-eicosanoylsphinganine + CoA + H(+) [RHEA:36555]
  docosanoyl-CoA + sphinganine => N-docosanoylsphinganine + CoA + H(+) [RHEA:36535]
  tetracosanoyl-CoA + sphinganine => N-tetracosanoylsphinganine + CoA + H(+) [RHEA:33591]
  hexacosanoyl-CoA + sphinganine => N-hexacosanoylsphinganine + CoA + H(+) [RHEA:33351]
  sphing-4-enine + a fatty acyl-CoA => an N-acylsphing-4-enine + CoA + H(+) [RHEA:23768]
  sphing-4-enine + octadecanoyl-CoA => N-octadecanoylsphing-4-enine + CoA + H(+) [RHEA:36691]
  hexadecasphinganine + octadecanoyl-CoA => N-octadecanoylhexadecasphinganine + CoA + H(+) [RHEA:43044]
  sphinganine + a fatty acyl-CoA => an N-acylsphinganine + CoA + H(+) [RHEA:34735]
  Location: Endoplasmic reticulum membrane; Multi-pass membrane protein
  Function: Ceramide synthase that catalyzes formation of ceramide from sphinganine and acyl-CoA substrates, with high selectivity toward long and very-long chains (C18:0-C22:0) as acyl donor.
  Evidence for the pathway: by similarity
Member: Fatty acid desaturase 3, gene FADS3, UniProt A4IFP3, EC 1.14.19.-
  an N-acylsphing-4-enine + 2 Fe(II)-[cytochrome b5] + O2 + 2 H(+) => an N-acyl-sphinga-4E,14Z-dienine + 2 Fe(III)-[cytochrome b5] + 2 H2O [RHEA:63928]
  N-(hexanoyl)sphing-4-enine + 2 Fe(II)-[cytochrome b5] + O2 + 2 H(+) => N-hexanoyl-sphinga-4E,14Z-dienine + 2 Fe(III)-[cytochrome b5] + 2 H2O [RHEA:63940]
  sphing-4-enine + 2 Fe(II)-[cytochrome b5] + O2 + 2 H(+) => sphinga-4E,14Z-dienine + 2 Fe(III)-[cytochrome b5] + 2 H2O [RHEA:76483]
  (11E)-octadecenoyl-CoA + 2 Fe(II)-[cytochrome b5] + O2 + 2 H(+) => (11E,13Z)-octadecadienoyl-CoA + 2 Fe(III)-[cytochrome b5] + 2 H2O [RHEA:46056]
  N-acyl-1-deoxysphinganine + 2 Fe(II)-[cytochrome b5] + O2 + 2 H(+) => N-acyl-1-deoxysphing-14Z-enine + 2 Fe(III)-[cytochrome b5] + 2 H2O [RHEA:76487]
  an N-acylsphinganine + 2 Fe(II)-[cytochrome b5] + O2 + 2 H(+) => an N-acylsphing-14Z-enine + 2 Fe(III)-[cytochrome b5] + 2 H2O [RHEA:76563]
  Location: Endoplasmic reticulum membrane; Multi-pass membrane protein
  Evidence for the pathway: by similarity
Member: Galactosylceramide sulfotransferase, gene GAL3ST1, UniProt A6QNK1, EC 2.8.2.11
  a beta-D-galactosyl-(1<->1')-N-acylsphing-4-enine + 3'-phosphoadenylyl sulfate => an N-acyl-1-beta-D-(3-O-sulfo)-galactosyl-sphing-4-enine + adenosine 3',5'-bisphosphate + H(+) [RHEA:20613]
  a 1-O-alkyl-2-acyl-3-O-(beta-D-galactosyl)-sn-glycerol + 3'-phosphoadenylyl sulfate => a 1-O-alkyl-2-acyl-3-(beta-D-3-sulfogalactosyl)-sn-glycerol + adenosine 3',5'-bisphosphate + H(+) [RHEA:41744]
  a beta-D-Gal-(1<->1')-ceramide + 3'-phosphoadenylyl sulfate => 1-(3-O-sulfo-beta-D-galactosyl)-ceramide + adenosine 3',5'-bisphosphate + H(+) [RHEA:43304]
  a 1,2-diacyl-3-O-(beta-D-galactosyl)-sn-glycerol + 3'-phosphoadenylyl sulfate => 1,2-diacyl-3-(3-O-sulfo-beta-D-galactosyl)-sn-glycerol + adenosine 3',5'-bisphosphate + H(+) [RHEA:41748]
  a beta-D-Gal-(1->4)-beta-D-Glc-(1<->1)-Cer(d18:1(4E)) + 3'-phosphoadenylyl sulfate => beta-D-3-sulfogalactosyl-(1->4)-beta-D-glucosyl-(1<->1')-N-acylsphing-4-enine + adenosine 3',5'-bisphosphate + H(+) [RHEA:41736]
  Location: Golgi apparatus membrane; Single-pass type II membrane protein
  Evidence for the pathway: by similarity
Member: 3-ketodihydrosphingosine reductase, gene KDSR, UniProt Q2KIJ5, EC 1.1.1.102
  3-oxosphinganine + NADPH + H(+) => sphinganine + NADP(+) [RHEA:22640] PMID:17420465
  Location: Endoplasmic reticulum membrane; Multi-pass membrane protein
  Function: Catalyzes the reduction of 3'-oxosphinganine (3-ketodihydrosphingosine/KDS) to sphinganine (dihydrosphingosine/DHS), the second step of de novo sphingolipid biosynthesis.
Member: Serine palmitoyltransferase 1, gene SPTLC1, UniProt Q3MHG1, EC 2.3.1.50
  L-serine + hexadecanoyl-CoA + H(+) => 3-oxosphinganine + CO2 + CoA [RHEA:14761]
  octadecanoyl-CoA + L-serine + H(+) => 3-oxoeicosasphinganine + CO2 + CoA [RHEA:33683]
  tetradecanoyl-CoA + L-serine + H(+) => 3-oxohexadecasphinganine + CO2 + CoA [RHEA:35675]
  dodecanoyl-CoA + L-serine + H(+) => 3-oxotetradecasphinganine + CO2 + CoA [RHEA:35679]
  Cofactors: pyridoxal 5'-phosphate
  Regulation: SPT complex catalytic activity is negatively regulated by ORMDL proteins, including ORMDL3, in the presence of ceramides (By similarity). This mechanism allows to maintain ceramide levels at sufficient concentrations for the production of complex sphingolipids, but which prevents the accumulation of ceramides to levels that trigger apoptosis (Probable).
  Location: Endoplasmic reticulum membrane; Single-pass membrane protein
Member: Serine palmitoyltransferase small subunit A, gene SPTSSA, UniProt Q5E978
  Location: Endoplasmic reticulum membrane; Multi-pass membrane protein
  Function: Component of the serine palmitoyltransferase multisubunit enzyme (SPT) that catalyzes the initial and rate-limiting step in sphingolipid biosynthesis by condensing L-serine and activated acyl-CoA (most commonly palmitoyl-CoA) to form long-chain bases. The SPT complex is composed of SPTLC1, SPTLC2 or SPTLC3 and SPTSSA or SPTSSB. Within this complex, the heterodimer consisting of SPTLC1 and SPTLC2/SPTLC3 forms the catalytic core. Within the SPT complex, SPTSSA stimulates the catalytic activity and plays a role in substrate specificity, which depends upon the overall complex composition. The SPTLC1-SPTLC2-SPTSSA complex shows a strong preference for C16-CoA substrate, while the SPTLC1-SPTLC3-SPTSSA isozyme uses both C14-CoA and C16-CoA as substrates, with a slight preference for C14-CoA. Independently of its action as a SPT component, may be involved in MBOAT7 localization to mitochondria-associated membranes, a membrane bridge between the endoplasmic reticulum and mitochondria, may hence affect MBOAT7-catalyzed incorporation of arachidonic acid into phosphatidylinositol.
Member: Serine palmitoyltransferase small subunit B, gene SPTSSB, UniProt Q0IIK4
  Location: Endoplasmic reticulum membrane; Multi-pass membrane protein
  Function: Component of the serine palmitoyltransferase multisubunit enzyme (SPT) that catalyzes the initial and rate-limiting step in sphingolipid biosynthesis by condensing L-serine and activated acyl-CoA (most commonly palmitoyl-CoA) to form long-chain bases. The SPT complex is composed of SPTLC1, SPTLC2 or SPTLC3 and SPTSSA or SPTSSB. Within this complex, the heterodimer consisting of SPTLC1 and SPTLC2/SPTLC3 forms the catalytic core. Within the SPT complex, SPTSSB stimulates the catalytic activity and plays a role in substrate specificity. SPT complexes with this subunit showing a preference for longer acyl-CoAs. The SPTLC1-SPTLC2-SPTSSB complex shows a strong preference for C18-CoA substrate, while the SPTLC1-SPTLC3-SPTSSB isozyme displays an ability to use a broader range of acyl-CoAs, without apparent preference.
Member: Alpha-N-acetylneuraminide alpha-2,8-sialyltransferase, gene ST8SIA1, UniProt Q6ZXD2, EC 2.4.3.8
  an N-acetyl-alpha-neuraminyl-(2->3)-beta-D-galactosyl derivative + CMP-N-acetyl-beta-neuraminate = an N-acetyl-alpha-neuraminyl-(2->8)-N-acetyl-alpha-neuraminyl-(2->3)-beta-D-galactosyl derivative + CMP + H(+) [RHEA:19313]
  a ganglioside GM3 (d18:1(4E)) + CMP-N-acetyl-beta-neuraminate => a ganglioside GD3 (d18:1(4E)) + CMP + H(+) [RHEA:41760]
  a ganglioside GD3 (d18:1(4E)) + CMP-N-acetyl-beta-neuraminate => a ganglioside GT3 (d18:1(4E)) + CMP + H(+) [RHEA:41764]
  a ganglioside GD1a (d18:1(4E)) + CMP-N-acetyl-beta-neuraminate => a ganglioside GT1a (d18:1(4E)) + CMP + H(+) [RHEA:41768]
  a ganglioside GT1b (d18:1(4E)) + CMP-N-acetyl-beta-neuraminate => a ganglioside GQ1b (d18:1(4E)) + CMP + H(+) [RHEA:41772]
  a ganglioside GM1b (d18:1(4E)) + CMP-N-acetyl-beta-neuraminate => a ganglioside GD1c (d18:1(4E)) + CMP + H(+) [RHEA:47576]
  a ganglioside GD3 + CMP-N-acetyl-beta-neuraminate => a ganglioside GT3 + CMP + H(+) [RHEA:77295]
  [alpha-N-acetylneuraminyl-(2->8)](n)-alpha-N-acetylneuraminyl-(2->8)-alpha-N-acetylneuraminyl-(2->3)-beta-D-galactosyl-(1->4)-beta-D-glucosyl-(1<->1)-ceramide + CMP-N-acetyl-beta-neuraminate => [alpha-N-acetylneuraminyl-(2->8)](n+1)-alpha-N-acetylneuraminyl-(2->8)-alpha-N-acetylneuraminyl-(2->3)-beta-D-galactosyl-(1->4)-beta-D-glucosyl-(1<->1)-ceramide + CMP + H(+) [RHEA:77371]
  Location: Golgi apparatus membrane; Single-pass type II membrane protein
Member: Very-long-chain enoyl-CoA reductase, gene TECR, UniProt Q3ZCD7, EC 1.3.1.93
  a very-long-chain (2E)-enoyl-CoA + NADPH + H(+) => a very-long-chain 2,3-saturated fatty acyl-CoA + NADP(+) [RHEA:14473]
  (2E)-octadecenoyl-CoA + NADPH + H(+) => octadecanoyl-CoA + NADP(+) [RHEA:35351]
  (2E,7Z,10Z,13Z,16Z)-docosapentaenoyl-CoA + NADPH + H(+) => (7Z,10Z,13Z,16Z)-docosatetraenoyl-CoA + NADP(+) [RHEA:39331]
  (2E,7Z,10Z,13Z,16Z,19Z)-docosahexaenoyl-CoA + NADPH + H(+) => (7Z,10Z,13Z,16Z,19Z)-docosapentaenoyl-CoA + NADP(+) [RHEA:39467]
  (2E,8Z,11Z,14Z)-eicosatetraenoyl-CoA + NADPH + H(+) => (8Z,11Z,14Z)-eicosatrienoyl-CoA + NADP(+) [RHEA:39319]
  (2E)-hexadecenoyl-CoA + NADPH + H(+) => hexadecanoyl-CoA + NADP(+) [RHEA:36143]
  Location: Endoplasmic reticulum membrane; Multi-pass membrane protein
  Evidence for the pathway: by similarity
